A glycan

[Properties]
- Composition: (Man)2 (acyl)1 (Ino-P)1

[Pathways]
- Lipoarabinomannan (LAM) biosynthesis (map00571)
- Metabolic pathways (map01100)
- Tuberculosis (map05152)

The glycan described above: Triacylated phosphatidyl-myo-inositol dimannoside
KEGG glycan G13108
Also called: Ac1PIM2; (Man)2 (acyl)1 (Ino-P)1

[Comment]
- Same as: C21608

[References]
- Morita YS et al. Biosynthesis of mycobacterial phosphatidylinositol mannosides. Biochem J 378:589-97 (2004) PMID:14627436
